Organism: Pseudomonas aeruginosa PAO1
Location: Cytoplasmic Membrane
General function: oxidation-reduction process
Specific function: zinc ion binding, oxidoreductase activity

Gene Ontology:
Function: zinc ion binding; oxidoreductase activity
Process: oxidation-reduction process

Protein: probable oxidoreductase (PA0863)